(Z)-phenylmethanethial S-oxide biosynthesis

Source: MetaCyc pathway diagram

Identifier: PWY-6539

Processes:
1. petiveriin => phenylmethanesulfenate + 2-aminoprop-2-enoate
   catalysed by: cysteine sulfoxide lyase (cysteine sulfoxide lyase delta subunit, cysteine sulfoxide lyase beta subunit, cysteine sulfoxide lyase gamma subunit, cysteine sulfoxide lyase alpha subunit)
2. H2O + 2-aminoprop-2-enoate => ammonium + pyruvate
3. phenylmethanesulfenate + NAD(P)+ => (Z)-phenylmethanethial S-oxide + H+ + NAD(P)H
   catalysed by: sulfenic acid dehydrogenase (lachrymatory-factor synthase α subunit, lachrymatory-factor synthase δ subunit, lachrymatory-factor synthase γ subunit)
4. 2 phenylmethanesulfenate => H2O + petivericin
